Chorismate biosynthesis in Acetoanaerobium sticklandii (strain ATCC 12662 / DSM 519 / JCM 1433 / CCUG 9281 / NCIMB 10654 / HF) (Clostridium sticklandii)

Class: Metabolic intermediate biosynthesis

Sub-pathway: chorismate from D-erythrose 4-phosphate and phosphoenolpyruvate
Step 7 of 7: Chorismate synthase, gene aroC (CLOST_2377), UniProt E3PV41, EC 4.2.3.5
  5-O-(1-carboxyvinyl)-3-phosphoshikimate = chorismate + phosphate [RHEA:21020]
  Cofactors: FMNH2
  Evidence for the pathway: by sequence model
